CAS5 regulon (part 4 of 4)
Candida albicans SC5314, YEASTRACT+

Systematic name: C4_01190W_A
Product: Cas5p
Targets: 5324 genes: 592 with DNA binding evidence, 5324 with expression evidence, 592 with both
Sign: positive means that the factor raises the gene's expression

CAT2, CCC1, CCH1, CCP1, CCS1, CCT2, CCT3, CCT5, CCT7, CCT8, CCW14, CDC12, CDC13, CDC3, CDC42, CDC43, CDC46, CDC47, CDC48, CDC54, CDC6, CEF1, CEK1, CEM1, CHK1,
CHL4, CHO1, CHR1, CHS2, CHS3, CHS7, CHT2, CIC1, CIP1, CIS2, CKA2, CLA4, CLN3, CMP1, CM_00220W, CM_00230W, CM_00240W, CM_00250W, CNS1, CNT, COB, COX1, COX19, COX2, COX5,
CPH1, CPP1, CRD2, CRL1, CR_00230W_A, CR_00310C_A, CR_00340C_A, CR_00420W_A, CR_00430C_A, CR_00460C_A, CR_00660W_A, CR_00670C_A, CR_00810W_A, CR_01020C_A, CR_01380W_A, CR_01410C_A, CR_01550C_A, CR_01560W_A, CR_01600C_A, PRP24, CR_01710W_A, CR_01780W_A, BIO4, BIO3, CR_01950W_A,
CR_02030C_A, CR_02100C_A, CR_02340W_A, CR_02420W_A, CR_02430C_A, CR_02440W_A, CR_02550C_A, NUE1, CR_02660C_A, CR_02700W_A, CR_02890C_A, MRP21, CR_03160W_A, CR_03200C_A, CR_03310C_A, CR_03360W_A, CR_03430W_A, CR_03480W_A, CR_03510W_A, CR_03560W_A, CR_03580C_A, CR_03590C_A, CR_03660C_A, CR_03760W_A, CR_03780C_A,
CR_03840C_A, CR_03940W_A, CR_03950W_A, CR_03980W_A, CR_04110W_A, CR_04140W_A, CR_04150W_A, CR_04160C_A, CR_04170W_A, CR_04240C_A, CR_04270C_A, CR_04300W_A, CR_04310C_A, CR_04370W_A, CR_04560C_A, CR_04680C_A, CR_04710W_A, CR_04750W_A, CR_04870C_A, CR_04880W_A, CR_04970C_A, CR_05010W_A, BIR1, CR_05130C_A, CR_05140W_A,
CIS304, CR_05200C_A, CR_05550C_A, CR_05580C_A, CR_05640C_A, VPS75, CR_06030C_A, CR_06100C_A, CR_06190C_A, CR_06200C_A, CR_06210C_A, CR_06310W_A, CR_06330C_A, CR_06380C_A, CR_06450W_A, CR_06500C_A, CR_06510W_A, CR_06550C_A, CR_06630W_A, CR_06840W_A, CR_06970C_A, CR_07020W_A, CR_07030C_A, CR_07080W_A, CR_07110C_A,
CR_07200W_A, CR_07220C_A, CR_07310W_A, CR_07320C_A, SMB1, FUN30, CR_07680C_A, CR_07740W_A, DBP6, CR_07820W_A, CR_07920W_A, CR_07940W_A, CR_08080W_A, CR_08200C_A, CR_08280W_A, CR_08450C_A, CR_08500W_A, CR_08520C_A, CR_08580C_A, CR_08590W_A, CR_08610W_A, CR_08670C_A, CR_08680C_A, CR_08900C_A, CR_08920W_A,
CR_08940W_A, SLP3, CR_09050C_A, CR_09060W_A, CR_09070C_A, CR_09100C_A, CR_09110C_A, CR_09240C_A, CR_09350C_A, CR_09390C_A, CR_09560C_A, CR_09640C_A, CR_09660W_A, CR_09700W_A, CR_09740W_A, CR_09800C_A, CR_09810W_A, CR_09830W_A, GNP2, CR_10000C_A, CR_10120C_A, CR_10170C_A, CR_10260W_A, CR_10280W_A, CR_10310W_A,
CR_10380C_A, CR_10410C_A, CR_10440W_A, CR_10460W_A, CR_10470C_A, CR_10510W_A, CR_10640W_A, CR_10730C_A, CSM1, CR_10750C_A, CSH1, CSI2, CSM3, CSP1, CSR1, CST5, CTA3, CTA8, CTF18, CTF5, CTF8, CTN1, CTR2, CUP1, CUP2,
CWC22, CYB2, CYC3, CYS3, CYS4, DAD1, DAL1, DAL4, DAL52, DAL7, DAL8, DAM1, DAO1, DBF4, DBP2, DBP3, DBP7, DBP8, DDI1, DDR48, DED1, DFG10, DFR1, DIM1, DIP2,
DJP1, DNA2, DOA1, DOT4, DPB2, DPM1, DPP1, DPP3, DRG1, DRS1, DUR1,2, DUR3, DUR32, DUR35, DUR4, DUR7, DUS4, DUT1, DYN1, ECE1, ECI1, ECM1, ECM18, ECM25, ECM3,
ECM33, EFH1, EGD1, EGD2, EHD3, ELA1, ELC1, ELF1, ELP3, ENA2, ENA21, ENP1, ENP2, ERB1, ERD1, ERF1, ERG12, ERG20, ERO1, ERP5, ESC4, ESP1, ESS1, EXG2, FAA2,
FAA21, FAD3, FAL1, FAV1, FAV2, FCA1, FCR3, FCY24, FDH1, FDH3, FEN1, FET33, FGR15, FGR16, FGR38, FGR39, FGR43, FGR46, FGR6-1, FGR6-10, FGR6-3, FGR6-4, FIG1, FLC1, FLC2,
FMA1, FMO1, FOX2, FOX3, FRP5, FRS2, FTR2, FUN12, FUR4, FYV5, GAD1, GAL102, GAP4, GAR1, GCA1, GCA2, GCD1, GCD11, GCD2, GCD6, GCD7, GCF1, GCN1, GCN20, GCN3,
GCR3, GCS1, GDA1, GDE1, GDH2, GDS1, GFA1, GGA2, GIG1, GIM5, GIN1, GIN4, GIR2, GIT2, GLG2, GLN4, GLO1, GLT1, GLX3, GLY1, GND1, GNP3, GPD2, GPI7, GPI8,
GPR1, GPT1, GRE2, GRP1, GRS1, GSC1, GSG1, GSL1, GTT11, GTT13, GUA1, GUP1, GUT1, GZF3, HAK1, HAP2, HAS1, HAT1, HBR1, HBR3, HCA4, HCM1, HCR1, HEM2, HEM4,
HFL1, HGC1, HGT1, HGT10, HGT12, HGT14, HGT16, HGT18, HIS3, HIT1, HMG1, HMT1, HMX1, HNM4, HNT1, HOL4, HPC2, HPD1, HPT1, HST1, HST6, HTS1, HUT1, HWP1, HXT5,
ICL1, IDH1, IDH2, IDP2, IFA14, IFA21, IFA4, IFD3, IFD6, IFF6, IFF8, IFH1, IFI3, IFM3, IFR2, IHD1, IHD2, IMP1, IMP4, IPL1, IPT1, IRA2, IRE1, IRR1, ISA1,
ISC1, ISU1, ISY1, JIP5, KAP120, KAR4, KAR9, KCH1, KCS1, KEL1, KEM1, KEX2, KGD2, KIP4, KNS1, KOG1, KRE1, KRE30, KRE62, KRR1, KRS1, KTI11, KTI12, KTR4, LAC1,
LAS1, LAT1, LCB2, LCB4, LDG3, LEU3, LEU5, LHP1, LIP1, LIP3, LIP4, LIP7, LPG20, LRO1, LSC1, LSC2, LTP1, LTV1, LYS14, LYS143, LYS21, MAD2, MAK16, MAK21, MAK32,
MAK5, MAL2, MAM33, MAS1, MBF1, MCD1, MCD4, MCI4, MCM2, MCM3, MCU1, MDJ1, MDM34, MDN1, MDR1, MEA1, MEC1, MED10, MED15, MED22, MEF2, MET18, MET3, MEU1, MGM101,
MIA40, MIR1, MIS12, MKC1, MLT1, MMD1, MMS21, MMS22, MNN11, MNN12, MNN14, MNN15, MNN2, MNN23, MNN45, MNS1, MNT2, MOB2, MODF, MON2, MPP10, MPT5, MRE11, MRF1, MRP20,
MRP7, MRPL19, MRPL27, MRPL3, MRPL37, MRPL40, MRPS9, MRS7, MRT4, MRV8, MSH6, MSI3, MSS116, MST1, MSU1, MTG1, MTG2, MTLA1, MTM1, MTO1, MTS1, MUB1, MUP1, MVD, MYO2,
NAG1, NAG3, NAG4, NAN1, NAR1, NCE103, NCR1, NCS2, NEP1, NGG1, NGT1, NHP2, NIP7, NMA111, NMD3, NOC2, NOC4, NOG1, NOG2, NOP1, NOP10, NOP13, NOP14, NOP15, NOP4,
NOP5, NOP6, NOP8, NOT5, NPL3, NPL4, NRM1, NRP1, NSA1, NSA2, NTF2, NTG1, NUP188, NUP49, NUP85, OAC1, OCA6, OGG1, OLE2, OPY2, ORC1, OSM2, OYE32, PAM16, PAM17,
PAN6, PBR1, PDC2, PDR17, PDX1, PEA2, PEL1, PEP1, PES1, PET100, PET127, PET9, PEX1, PEX11, PEX13, PEX17, PEX19, PEX3, PEX4, PEX6, PFY1, PGA11, PGA19, PGA26, PGA27,
PGA28, PGA30, PGA31, PGA32, PGA37, PGA41, PGA42, PGA44, PGA5, PGA50, PGA55, PGA58, PGA61, PGA63, PHO13, PHO15, PHO8, PHO84, PHO85, PHO89, PHR1, PIF1, PLB2, PLB5, PMI1,
PMM1, PMS1, POL1, POL32, POL5, POP3, POP4, POR1, POT1, POX1-3, PPT1, PPT2, PRC3, PRM1, PRN1, PRN2, PRN3, PRN4, PRP3, PRP39, PRP42, PRP45, PRP5, PRP8, PRS1,
PRS5, PRT1, PRX1, PRY1, PSA2, PSD1, PSF3, PSO2, PSY2, PTC1, PTH2, PTP3, PUS4, PUS7, PUT2, PUT3, PUT4, PWP1, PWP2, PXA2, PXP2, PZF1, QDR2, RAD10, RAD16,
RAD51, RAD54, RAM2, RAS2, RAX1, RAX2, RBD1, RBK1, RBR1, RBR2, RBT4, RCA1, RCL1, RCN1, RCT1, RDN18, RDN5, REI1, REV3, REX3, RFA1, RFA2, RFC4, RFX2, RHD3,
RHO2, RIA1, RIB4, RIC1, RIM1, RIM101, RIM2, RIO2, RIT1, RIX7, RKI1, RLI1, RLP24, RMP1, RMS1, RMT2, RNR1, RNR3, ROT1, RPA12, RPA135, RPA190, RPA34, RPB11, RPB7,
RPB8, RPC10, RPC11, RPC19, RPC31, RPC40, RPF1, RPF2, RPG1A, RPL10, RPL13, RPL14, RPL16A, RPL2, RPL27A, RPL29, RPL37B, RPL42, RPL4B, RPL6, RPL7, RPL82, RPN1, RPN2, RPN3,
RPN4, RPO26, RPO41, RPP1, RPP1A, RPR1, RPR2, RPS1, RPS14B, RPS16A, RPS17B, RPS21, RPS21B, RPS22A, RPS23A, RPS27A, RPS42, RPT1, RRN11, RRN3, RRNL, RRNS, RRP15, RRP6, RRP8,
RRP9, RRS1, RSM22, RTG1, RTG3, RTT101, SAC1, SAM35, SAM50, SAP5, SAP7, SAP99, SAS10, SAS2, SCH9, SCW4, SDA1, SDH1, SDH4, SEC18, SEC2, SEC21, SEC24, SEC34, SEC62,
SEF2, SEN1, SEN15, SEN2, SEP7, SES1, SET1, SET3, SET6, SFH5, SFT2, SFU1, SGD1, SHY1, SIK1, SIM1, SIN3, SIR2, SIZ1, SKI3, SKN1, SKP1, SLF1, SMC1, SMC6,
SMD2, SMD3, SMI1, SMI1B, SMM1, SMT3, SNF7, SNM1, SNQ2, SNR52, SNT1, SNU114, SOD2, SOD5, SOF1, SOG2, SPA2, SPB1, SPB4, SPC19, SPC3, SPC98, SPE1, SPE2, SPE3,
SPO1, SPO22, SPO72, SPP1, SPR28, SPS20, SPT10, SPT20, SRP40, SRT1, SSA2, SSF1, SSH1, SST2, SSU81, STE2, STE3, STE50, STN1, SUA71, SUI2, SUP35, SUV3, SVF1, SWD2,
SWD3, SWI4, SWI6, TAF145, TBF1, TBP1, TCP1, TEF2, TEF4, TEL1, TEM1, TEN1, TERT, TES1, TFA1, THG1, THI20, TIF, TIF34, TIF35, TIF5, TIM21, TIM44, TIM50, TIM9,
TKL1, TOM1, TOM20, TOP1, TOS4, TPK1, TPT1, TRA1, TRK1, TRM1, TRM2, TRM9, TRP1, TRP3, TRP99, TRY2, TRY3, TRY5, TSR1, TSR2, TTR1, TUB2, TUF1, TUP1, TUS1,
TVP18, UAP1, UBA2, UBA4, UBI4, UBP1, UBP6, UGA11, UGA2, UGA32, UGA4, ULP1, UME6, URA3, URA5, URA6, URA7, URK1, UTP13, UTP15, UTP18, UTP20, UTP21, UTP22, UTP4,
UTP5, UTP8, UTP9, VCX1, VPS16, VPS17, VPS22, VPS23, VPS27, VPS34, VPS41, VPS53, VRG4, WBP1, WOR2, WRS1, XOG1, XUT1, YBL053, YBN5, YBP1, YCF1, YHB5, YIM1, YKT6,
YKU80, YMC1, YMC2, YMX6, YNK1, YOX1, YPD1, YPT1, YPT52, YPT53, YPT7, YTM1, YVH1, ZCF13, ZCF17, ZCF2, ZCF22, ZCF23, ZCF24, ZCF25, ZCF26, ZCF3, ZCF30, ZCF31, ZCF39,
ZCF4, ZCF9, ZPR1, ZWF1, tR(CCG)1

RNA-seq analysis - WT vs TF Deletion (indirect evidence; PMID 33168610). Strain SN250. Condition: Overnight cultures were 1:50 diluted into YPD medium. After incubation at 30°C for 4 h, cells were treated with 125 ng/ml of caspofungin for 2 h, harvested, and stored at −80°C. Transcription factor gene deletion. Genes negatively regulated (1962):
AAH1, AAP1, ABC1, ABP140, ABP2, ACC1, ACO1, ACP1, ACS2, ADA2, ADE1, ADE12, ADE13, ADE17, ADE2, ADE4, ADE5,7, ADE6, AGE1, AGE3, AGM1, AHR1, ALD5, ALG9, ALO1,
ALP1, ALR1, ALS3, AMO1, AMO2, ANP1, AOX1, AOX2, APC1, APE2, APN2, APR1, APS3, ARC1, ARD, ARF1, ARG11, ARG2, ARG5,6, ARG81, ARL3, ARO4, ARO8, ARP8, ARX1,
ASM3, ASR1, ASR2, ASR3, ATC1, ATO5, ATO6, ATP1, ATP19, ATP20, ATP7, AUT7, AVT4, BBC1, BCK1, BEM2, BET4, BIG1, BIO2, BLM3, BMH1, BMS1, BMT1, BMT9, BNI1,
BNI4, BPH1, BTS1, BUD16, BUD22, BUD23, BUD31, BUD6, BUL4, C1_00090W_A, C1_00100C_A, C1_00160C_A, C1_00200C_A, C1_00210C_A, C1_00310W_A, C1_00330C_A, C1_00370W_A, NAA25, C1_00410C_A, ATG18, C1_00450C_A, C1_00460W_A, C1_00470C_A, C1_00510W_A, C1_00530C_A,
C1_00540C_A, C1_00570C_A, C1_00580W_A, C1_00630W_A, C1_00820W_A, C1_00830W_A, C1_00880W_A, GEM1, C1_00920W_A, C1_00970W_A, C1_00980W_A, ORC6, C1_01010W_A, C1_01040W_A, TSC13, KRP1, C1_01080W_A, C1_01090C_A, C1_01150C_A, C1_01160C_A, C1_01180C_A, C1_01190C_A, C1_01210W_A, C1_01250W_A, C1_01290C_A,
C1_01300W_A, C1_01340C_A, C1_01360C_A, C1_01400C_A, C1_01470W_A, C1_01490W_A, C1_01530C_A, C1_01540W_A, C1_01580W_A, C1_01590C_A, C1_01610C_A, C1_01620C_A, C1_01630W_A, C1_01680C_A, C1_01720C_A, C1_01820C_A, C1_01850C_A, C1_01860W_A, C1_01890C_A, C1_01900C_A, C1_01910W_A, C1_01940C_A, C1_01950C_A, C1_02000W_A, C1_02020W_A,
C1_02030C_A, C1_02040C_A, C1_02090C_A, C1_02160W_A, ATG5, C1_02210W_A, C1_02220C_A, C1_02300W_A, C1_02310C_A, C1_02320C_A, C1_02330C_A, C1_02410C_A, C1_02430C_A, C1_02440C_A, C1_02450C_A, C1_02490C_A, C1_02650W_A, MNN44, C1_02720W_A, C1_02730W_A, C1_02740C_A, RSC2, C1_02770W_A, C1_02780W_A, C1_02830W_A,
C1_02850W_A, C1_02890C_A, C1_02900C_A, ATG17, C1_02940C_A, C1_02950W_A, C1_02960C_A, C1_02970W_A, C1_03040W_A, C1_03050W_A, TCB3, C1_03140W_A, C1_03150C_A, C1_03170C_A, C1_03180W_A, C1_03240W_A, C1_03260W_A, C1_03270W_A, C1_03280W_A, ARP7, C1_03330C_A, C1_03360W_A, C1_03370W_A, C1_03400W_A, C1_03410W_A,
C1_03430W_A, C1_03440C_A, SIP3, C1_03490W_A, C1_03540C_A, C1_03600W_A, C1_03630W_A, C1_03660W_A, C1_03690W_A, C1_03720C_A, C1_03750W_A, C1_03790C_A, C1_03830C_A, C1_03840W_A, CIS308, C1_03910C_A, C1_03920C_A, NUE2, C1_03940W_A, C1_03990W_A, C1_04030W_A, C1_04040C_A, C1_04090C_A, C1_04120C_A, C1_04160C_A,
BST1, C1_04200C_A, RPN13, C1_04270C_A, C1_04280C_A, C1_04350C_A, C1_04360C_A, C1_04370C_A, C1_04430C_A, C1_04440W_A, C1_04490W_A, C1_04510W_A, C1_04530C_A, C1_04560W_A, C1_04580C_A, C1_04600C_A, C1_04620W_A, NEO1, C1_04640W_A, C1_04710C_A, C1_04720W_A, C1_04780C_A, C1_04790W_A, C1_04800C_A, C1_04820C_A,
C1_04840C_A, C1_04850C_A, C1_04860W_A, C1_04910C_A, C1_04930C_A, C1_04940C_A, C1_04960C_A, C1_04970W_A, C1_04980C_A, C1_04990C_A, C1_05010C_A, C1_05100W_A, C1_05120W_A, C1_05150C_A, C1_05180C_A, C1_05190C_A, C1_05210C_A, C1_05220C_A, C1_05230W_A, C1_05250W_A, C1_05270C_A, C1_05280W_A, C1_05320C_A, C1_05330C_A, C1_05360C_A,
C1_05370C_A, C1_05380C_A, C1_05390C_A, C1_05400C_A, C1_05420W_A, C1_05440C_A, C1_05490C_A, C1_05520W_A, C1_05540C_A, C1_05610W_A, C1_05630C_A, C1_05650W_A, C1_05660C_A, C1_05670W_A, C1_05740C_A, C1_05750C_A, RSC9, C1_05790W_A, C1_05800C_A, C1_05890W_A, C1_05900W_A, C1_05920W_A, C1_05930C_A, C1_05950C_A, C1_05970W_A,
C1_05980W_A, C1_06070W_A, SKY1, C1_06200W_A, C1_06220C_A, C1_06250W_A, C1_06270W_A, C1_06300W_A, C1_06310W_A, C1_06340W_A, C1_06350W_A, C1_06360W_A, C1_06380C_A, C1_06390W_A, C1_06400C_A, C1_06410W_A, C1_06420C_A, C1_06440C_A, C1_06470W_A, C1_06500W_A, C1_06510C_A, C1_06530C_A, C1_06540C_A, C1_06560W_A, C1_06590C_A,
C1_06600W_A, C1_06630W_A, C1_06640C_A, C1_06660W_A, C1_06670W_A, C1_06700W_A, KIN28, C1_06720C_A, C1_06750W_A, C1_06760C_A, C1_06770W_A, C1_06800W_A, C1_06820W_A, C1_06830W_A, C1_06840C_A, C1_06870C_A, C1_06890C_A, C1_06910C_A, C1_06920C_A, C1_06970C_A, C1_06980C_A, C1_07040C_A, C1_07050C_A, C1_07060C_A, RTT102,
C1_07090C_A, C1_07100C_A, C1_07130C_A, C1_07150W_A, C1_07210C_A, C1_07220W_A, C1_07260C_A, C1_07280C_A, C1_07320W_A, C1_07340W_A, C1_07390W_A, C1_07440W_A, C1_07470C_A, C1_07490C_A, C1_07510W_A, C1_07560W_A, C1_07570C_A, C1_07590C_A, C1_07610C_A, C1_07630W_A, C1_07640C_A, C1_07650W_A, C1_07690C_A, C1_07780W_A, C1_07790C_A,
C1_07810C_A, C1_07820W_A, ECO1, C1_07850C_A, C1_07920W_A, C1_07940W_A, C1_07950C_A, C1_07960W_A, C1_07990C_A, C1_08040W_A, NUO4, C1_08080C_A, C1_08110W_A, C1_08140W_A, OSH2, C1_08390C_A, C1_08470W_A, C1_08490W_A, C1_08520C_A, YPK1, C1_08630W_A, PRP11, C1_08690W_A, C1_08700W_A, C1_08710W_A,
C1_08730W_A, C1_08760W_A, C1_08780W_A, C1_08800W_A, C1_08820C_A, C1_08830C_A, C1_08840W_A, C1_08860C_A, C1_08890C_A, C1_08900W_A, PPR13, C1_08920W_A, C1_08930C_A, C1_08960W_A, C1_08970W_A, C1_09020W_A, C1_09040C_A, C1_09070W_A, C1_09110W_A, C1_09280W_A, C1_09310C_A, C1_09320C_A, C1_09330W_A, C1_09340C_A, EFR3,
C1_09390W_A, C1_09430W_A, C1_09440W_A, C1_09470C_A, C1_09500W_A, C1_09520C_A, C1_09540W_A, C1_09560C_A, C1_09570W_A, C1_09620C_A, C1_09650W_A, C1_09700W_A, C1_09710C_A, C1_09740C_A, C1_09750W_A, C1_09790C_A, C1_09810W_A, C1_09820C_A, C1_09840C_A, CUB1, C1_09930W_A, C1_09950C_A, C1_10080W_A, C1_10110W_A, C1_10120C_A,
C1_10130W_A, C1_10200C_A, C1_10230C_A, C1_10250C_A, C1_10280C_A, C1_10310W_A, C1_10320W_A, C1_10330C_A, C1_10340W_A, C1_10360C_A, C1_10420C_A, C1_10440W_A, C1_10470W_A, C1_10510W_A, C1_10520W_A, C1_10540C_A, C1_10560C_A, C1_10570C_A, C1_10590W_A, C1_10620W_A, C1_10630C_A, TCB1, C1_10690W_A, C1_10710C_A, C1_10730W_A,
C1_10820C_A, C1_10840C_A, C1_10880W_A, C1_10890C_A, C1_10910C_A, C1_10920W_A, C1_10950C_A, C1_10960W_A, C1_10970W_A, C1_11000C_A, C1_11010C_A, C1_11020W_A, C1_11090C_A, C1_11110C_A, C1_11120C_A, C1_11150W_A, C1_11160C_A, C1_11200W_A, C1_11280W_A, C1_11290W_A, C1_11300C_A, C1_11370C_A, C1_11410C_A, C1_11430W_A, C1_11510C_A,
C1_11530C_A, C1_11560C_A, C1_11570W_A, C1_11600W_A, C1_11670W_A, YSF3, C1_11690W_A, C1_11770C_A, C1_11780W_A, C1_11790W_A, C1_11850W_A, C1_11860W_A, C1_11880W_A, C1_11890W_A, C1_11900C_A, C1_11910W_A, C1_11920W_A, C1_11930W_A, C1_11940C_A, C1_11970C_A, C1_12000C_A, C1_12060C_A, C1_12110C_A, POM1, C1_12170C_A,
C1_12180C_A, C1_12250C_A, C1_12280C_A, C1_12350W_A, C1_12370W_A, C1_12400C_A, C1_12430W_A, C1_12440W_A, C1_12470W_A, C1_12480W_A, C1_12530C_A, C1_12540W_A, C1_12570C_A, C1_12580W_A, C1_12610W_A, C1_12630C_A, C1_12640W_A, MMS2, C1_12670C_A, C1_12680W_A, C1_12700W_A, C1_12740W_A, C1_12750C_A, C1_12760W_A, C1_12800W_A,
C1_12820C_A, C1_12830C_A, C1_12860C_A, C1_12900W_A, C1_12910W_A, C1_12920C_A, C1_12930C_A, C1_12950W_A, C1_12990W_A, C1_13000W_A, C1_13010W_A, C1_13030C_A, C1_13040C_A, C1_13060C_A, C1_13100W_A, C1_13130C_A, C1_13190W_A, C1_13250W_A, C1_13290W_A, C1_13330C_A, C1_13370W_A, C1_13380W_A, C1_13390W_A, C1_13430C_A, C1_13490C_A,
C1_13500C_A, C1_13560W_A, C1_13650C_A, C1_13720W_A, C1_13750C_A, C1_13790C_A, C1_13810W_A, C1_13820C_A, ZMS1, ATG12, APL1, C1_14050C_A, C1_14060W_A, C1_14080W_A, C1_14090W_A, C1_14160W_A, C1_14170W_A, C1_14180W_A, C1_14190C_A, C1_14200W_A, RSC8, C1_14250C_A, C1_14270W_A, C1_14310W_A, C1_14330W_A,
C1_14350W_A, AEP3, C1_14430C_A, C1_14450C_A, RPN11, C1_14470W_A, C1_14480W_A, C1_14500C_A, C1_14520W_A, C1_14530W_A, C1_14560C_A, C1_14580C_A, HMA1, C2_00410C_A, C2_00620C_A, C2_00640W_A, C2_00690W_A, C2_00700W_A, C2_00820W_A, C2_00870W_A, C2_01030W_A, C2_01050W_A, C2_01060C_A, C2_01070W_A, C2_01240C_A,
C2_01740C_A, C2_01820C_A, C2_02050C_A, C2_02150C_A, C2_02230C_A, C2_02280W_A, C2_02360C_A, C2_02540W_A, C2_02550C_A, C2_02630W_A, C2_02720W_A, C2_02820C_A, C2_02960C_A, C2_03000C_A, C2_03020C_A, C2_03110W_A, C2_03420C_A, C2_03700W_A, C2_03830W_A, C2_04080W_A, C2_04110W_A, C2_04120C_A, C2_04330C_A, CIS303, C2_04410W_A,
C2_04430W_A, C2_04500W_A, C2_04570W_A, C2_04700C_A, C2_04820W_A, C2_04960C_A, C2_05050C_A, C2_05080C_A, C2_05160C_A, C2_05270W_A, C2_05300C_A, C2_05400W_A, C2_05420C_A, C2_05570C_A, C2_05670C_A, C2_05750W_A, C2_05820W_A, C2_05830C_A, C2_05840W_A, C2_05910W_A, C2_05960C_A, C2_06080C_A, C2_06120C_A, C2_06160W_A, C2_06200C_A,
C2_06230W_A, C2_06260W_A, C2_06410W_A, C2_06480W_A, C2_06520C_A, C2_06610C_A, C2_06650C_A, C2_06850W_A, C2_06930C_A, C2_07010W_A, C2_07240C_A, C2_07270W_A, C2_07280W_A, C2_07360W_A, C2_07390C_A, C2_07410W_A, C2_07430C_A, C2_07440C_A, C2_07630C_A, C2_07640W_A, C2_07740W_A, C2_07910C_A, C2_07920W_A, C2_08100W_A, C2_08180C_A,
C2_08840W_A, C2_09070C_A, PPR11, C2_09420W_A, C2_09480W_A, C2_09500W_A, C2_09550C_A, C2_09660W_A, C2_09810C_A, C2_09920W_A, PPR7, C2_10130W_A, C2_10320C_A, C2_10650W_A, C2_10740C_A, C2_10790C_A, C2_10800W_A, C2_10810W_A, C2_10820C_A, C3_00190W_A, C3_00300W_A, C3_00420W_A, C3_00450C_A, C3_00510W_A, C3_00660W_A,
C3_00730W_A, C3_01060W_A, C3_01310W_A, C3_01340W_A, C3_01430W_A, C3_01540W_A, C3_01560W_A, C3_01570W_A, C3_01660W_A, C3_01670W_A, C3_01680C_A, C3_01820W_A, C3_01900C_A, C3_01950C_A, C3_02020W_A, C3_02040C_A, C3_02070C_A, PSP2, C3_02180C_A, C3_02270W_A, C3_02330C_A, C3_02350W_A, C3_02580C_A, C3_02660W_A, C3_02840W_A,
C3_02850C_A, C3_02870C_A, C3_02990C_A, C3_03190C_A, C3_03260W_A, C3_03470W_A, C3_03560W_A, C3_03570C_A, C3_03820C_A, C3_03860W_A, C3_04120C_A, C3_04150W_A, C3_04230W_A, C3_04350C_A, C3_04370C_A, SNU13, C3_04460W_A, C3_04510W_A, C3_04790W_A, C3_04840C_A, C3_05010C_A, C3_05140C_A, C3_05160C_A, C3_05280C_A, C3_05290C_A,
C3_05320W_A, C3_05380W_A, C3_05450C_A, C3_05640W_A, C3_05860C_A, C3_06050C_A, C3_06150W_A, C3_06160C_A, C3_06370C_A, C3_06390W_A, C3_06530W_A, C3_06760W_A, C3_06830C_A, C3_06940W_A, C3_07370W_A, C3_07400W_A, C3_07550C_A, C3_07600W_A, C3_07650C_A, RAD4, HIR3, C3_07690C_A, C3_07800C_A, C3_07910W_A, C3_07920W_A,
C4_01580C_A, C4_01590C_A, C4_01600C_A, C4_01610C_A, C4_01620C_A, C4_02210W_A, C4_02330C_A, C4_03720C_A, C4_05260W_A, C4_06710W_A, C4_07060W_A, C4_07150W_A, C5_00050W_A, C5_00060C_A, C5_00160W_A, C5_00250C_A, C5_00260W_A, C5_00280C_A, C5_00310C_A, C5_00320W_A, C5_00350C_A, C5_00510W_A, C5_00550C_A, C5_00790C_A, C5_01020C_A,
C5_01090C_A, C5_01110W_A, C5_01150C_A, C5_01160C_A, C5_01430C_A, C5_01610W_A, C5_01710C_A, C5_01730W_A, RIB2, C5_01960C_A, C5_02020C_A, C5_02040W_A, DOP1, C5_02070C_A, C5_02130W_A, C5_02200W_A, C5_02330W_A, SRG1, BUD32, C5_02740W_A, SNU66, C5_03210C_A, C5_03290C_A, C5_03430W_A, C5_03440W_A,
C5_03450W_A, C5_03480C_A, C5_03550W_A, C5_03630C_A, C5_03640W_A, C5_03650C_A, C5_03700C_A, C5_03710C_A, C5_03740W_A, C5_03770C_A, C5_03850W_A, C5_03880C_A, C5_03920C_A, C5_03980W_A, C5_04120C_A, C5_04140W_A, C5_04290C_A, C5_04620C_A, C5_04640C_A, C5_04690C_A, C5_04840C_A, C5_04910W_A, C5_04920C_A, C5_04940W_A, C5_04980W_A,
C5_04990W_A, C5_05010W_A, C5_05240C_A, C5_05250C_A, C5_05340W_A, C5_05460C_A, C6_00080C_A, C6_00230W_A, C6_00250W_A, OCT1, C6_00380C_A, C6_00660C_A, C6_00680C_A, C6_00690W_A, C6_00730W_A, C6_00760W_A, C6_00900C_A, C6_00920W_A, C6_00980C_A, C6_01040C_A, GBU1, C6_01870C_A, C6_01890C_A, C6_01940W_A, C6_01980C_A,
CMI1, C6_02230W_A, C6_02250W_A, C6_02280W_A, C6_02290C_A, C6_02350C_A, C6_02370C_A, C6_02380W_A, C6_02390W_A, C6_02450W_A, C6_02810C_A, C6_02900C_A, C6_03000C_A, C6_03110C_A, C6_03220W_A, C6_03240W_A, C6_03310W_A, C6_03430C_A, C6_03440W_A, C6_03460W_A, C6_03620C_A, C6_03730C_A, C6_03780C_A, C6_03800C_A, C6_04070C_A,
C6_04140C_A, C6_04240W_A, C6_04290W_A, C6_04400W_A, C6_04410C_A, C6_04440C_A, C6_04450W_A, C6_04510C_A, C6_04530C_A, C7_00040C_A, C7_00160C_A, C7_00190W_A, C7_00210C_A, C7_00270W_A, C7_00330C_A, C7_00340C_A, C7_00380W_A, C7_00410C_A, C7_00430W_A, C7_00460W_A, C7_00490C_A, C7_00500W_A, C7_00610C_A, C7_00630C_A, C7_01030C_A,
C7_01050W_A, MDM12, C7_01280C_A, COE2, C7_01680C_A, C7_01880C_A, C7_01990C_A, C7_02120C_A, C7_02160W_A, C7_02210W_A, C7_02280W_A, C7_02460C_A, C7_02480W_A, C7_02520W_A, C7_02600C_A, C7_02610C_A, C7_02850W_A, C7_02920W_A, C7_02930C_A, C7_03030W_A, C7_03150W_A, C7_03400C_A, C7_03470W_A, C7_03500W_A, C7_03580C_A,
C7_03590C_A, C7_03690W_A, C7_03850W_A, C7_03890C_A, C7_03990C_A, C7_04060W_A, C7_04140C_A, C7_04150W_A, C7_04200C_A, C7_04260W_A, SYF2, CAM1, CAN3, CAS1, CAS4, CAT1, CAT8, CBK1, CBP1, CCC1, CCH1, CCR4, CCS1, CCT2, CCT3,
CCT5, CCT7, CCT8, CCW14, CDC12, CDC13, CDC3, CDC39, CDC4, CDC42, CDC46, CDC47, CDC48, CDC54, CDC6, CDC60, CDR4, CEF1, CEF3, CET1, CFL11, CHL4, CHR1, CHT2, CLA4,
CLG1, CLN3, CMP1, CM_00220W, CM_00230W, CM_00240W, CM_00250W, CNS1, CNT, COB, COQ4, COQ6, COX1, COX15, COX17, COX19, COX5, CPH1, CPP1, CRH12, CRL1, CRP1, CR_00010C_A, CR_00060C_A, CR_00230W_A,
CR_00310C_A, CR_00340C_A, CR_00370W_A, CR_00460C_A, CR_00470W_A, CR_00490W_A, CR_00570W_A, CR_00660W_A, CR_00670C_A, CR_01170W_A, CR_01320C_A, CR_01380W_A, CR_01410C_A, CR_01600C_A, CR_01630C_A, PRP24, CR_01710W_A, CR_01780W_A, CR_01810C_A, BIO4, CR_01950W_A, CR_02030C_A, CR_02100C_A, CR_02260C_A, CR_02420W_A,
CR_02430C_A, CR_02440W_A, CR_02470W_A, NUE1, CR_02660C_A, CR_02700W_A, CR_02890C_A, MRP21, CR_02970C_A, CR_03110W_A, CR_03120W_A, CR_03160W_A, CR_03200C_A, VHT1, CR_03310C_A, CR_03350C_A, CR_03360W_A, CR_03400W_A, CR_03590C_A, CR_03620C_A, CR_03660C_A, CR_03870W_A, CR_03940W_A, CR_03980W_A, CR_04110W_A,
CR_04120C_A, CR_04140W_A, CR_04160C_A, CR_04170W_A, CR_04240C_A, CR_04300W_A, CR_04310C_A, CR_04580W_A, CR_04680C_A, CR_04750W_A, CR_04970C_A, CIS305, CR_05330W_A, CR_05350W_A, CR_05550C_A, CR_05770W_A, CR_05970C_A, CR_06100C_A, CR_06190C_A, CR_06200C_A, CR_06210C_A, CR_06230W_A, CR_06260W_A, CR_06310W_A, CR_06510W_A,
CR_06630W_A, CR_06790C_A, CR_06840W_A, ORC5, CR_06970C_A, CR_07020W_A, CR_07030C_A, CR_07080W_A, CR_07310W_A, CR_07320C_A, FUN30, CR_07640C_A, DBP6, CR_07820W_A, CR_07910C_A, CR_07940W_A, CR_08080W_A, CR_08200C_A, CR_08450C_A, CR_08500W_A, CR_08520C_A, CR_08580C_A, CR_08590W_A, CR_08680C_A, CR_08710W_A,
CR_08940W_A, CR_09050C_A, CR_09090C_A, CR_09100C_A, CR_09140C_A, CR_09350C_A, CR_09700W_A, CR_09800C_A, CR_09840C_A, CR_10170C_A, CR_10260W_A, CR_10280W_A, CR_10410C_A, CR_10440W_A, CR_10460W_A, CR_10470C_A, CR_10610C_A, CR_10640W_A, CR_10750C_A, CR_10830C_A, CSE4, CSI2, CSP1, CTA3, CTA8,
CTN1, CTR1, CUP2, CYB2, CYC3, CYR1, CYS4, DAL1, DAL4, DAL52, DAL8, DAM1, DAO1, DBF4, DBP2, DBP3, DBP7, DBP8, DCK1, DCK2, DDI1, DEM1, DIM1, DIP2, DIP5,
DJP1, DNA2, DNM1, DOA1, DOA4, DPP1, DPP2, DPS1-1, DRG1, DRS1, DTD2, DUR1,2, DUR3, DUR32, DUR4, DUR7, DUS4, DUT1, DYN1, EAF6, ECE1, ECM1, ECM25, ECM29, ECM33,
ECM39, EFH1, EFT2, EGD1, EGD2, EHD3, EHT1, ELA1, ELC1, ELF1, ELP3, ENA2, ENA21, ENG1, ENP1, ENP2, EPL1, ERB1, ERG1, ERG12, ERG2, ERG3, ERP5, ERV1, ESP1,
ESS1, EST1, EXG2, FAA4, FAB1, FAD2, FAD3, FAL1, FAS1, FAS2, FAT1, FAV1, FAV2, FCA1, FCY2, FCY23, FCY24, FDH1, FDH3, FEN1, FET31, FGR16, FGR23, FGR24, FGR27,
FGR38, FGR39, FGR43, FIG1, FMO1, FMP27, FOL1, FRE7, FRP5, FRS1, FRS2, FTR2, FUM11, FUN12, FUR4, FYV5, GAD1, GAP4, GAP6, GAR1, GCA1, GCA2, GCD1, GCD11, GCD2,
GCD6, GCD7, GCN1, GCN20, GCR3, GCS1, GDH3, GDI1, GDS1, GGA2, GIG1, GIM5, GIN1, GIR2, GIT2, GLO1, GLT1, GLY1, GND1, GPD2, GPI7, GPI8, GPT1, GRP1, GRS1,
GSC1, GSG1, GSL1, GTT13, GUA1, GUS1, HAS1, HAT1, HBR1, HBR3, HCM1, HEM1, HEM14, HEM2, HEM4, HGC1, HGT1, HGT16, HGT18, HGT8, HIT1, HMG1, HMT1, HMX1, HNM4,
HOL2, HOL4, HPA2, HPC2, HPT1, HSP104, HSP60, HSP90, HST1, HTS1, HWP1, HYR1, HYR4, IAH1, IDH1, IDP2, IFA14, IFA21, IFA4, IFD3, IFD6, IFF3, IFF6, IFF8, IFF9,
IFI3, IFR2, IHD1, ILS1, ILV5, IMH3, IML1, IML2, IMP1, IMP4, IPT1, IRA2, IRE1, IRO1, IRR1, IST2, JIP5, KAP120, KAR4, KAR9, KEL1, KEM1, KGD2, KIP4, KIS2,
KOG1, KRE30, KRE62, KRR1, KRS1, KSP1, KTI11, KTI12, LAS1, LAT1, LCB2, LCB4, LEU4, LHP1, LIG1, LIG4, LIP4, LIP6, LIP9, LPG20, LRO1, LSC1, LTP1, LTV1, LYS142,
LYS143, LYS2, LYS21, LYS5, MAC1, MAD2, MAK16, MAK21, MAK32, MAK5, MAL2, MAM33, MAS1, MBF1, MCD4, MCM2, MCM3, MCM6, MCU1, MDG1, MDJ1, MDM34, MDN1, MDR1, MDS3,
MEC1, MED10, MED15, MED17, MED22, MEF2, MGE1, MGM101, MIA40, MIH1, MIR1, MIS12, MKC1, MLH3, MLT1, MMD1, MNN11, MNN12, MNN13, MNN14, MNN2, MNN23, MNS1, MODF, MON2,
MPP10, MRP20, MRP7, MRPL10, MRPL19, MRPL27, MRPL3, MRPL37, MRPL40, MRPS9, MRR2, MRS7, MRT4, MRV2, MRV5, MRV8, MSF1, MSI3, MSM1, MSS116, MSS51, MST1, MSU1, MTG1, MTG2,
MTLA1, MTLA2, MTM1, MTO1, MTS1, MUB1, MUP1, MVD, MYO2, NAM7, NAR1, NAT2, NCE103, NCR1, NCS2, NEP1, NGG1, NGT1, NHP2, NIP7, NMA111, NMD3, NOC2, NOC4, NOG1,
NOG2, NOP1, NOP10, NOP13, NOP14, NOP15, NOP4, NOP5, NOP6, NOP8, NOT5, NPL3, NPL4, NPR1, NRP1, NSA1, NSA2, NTF2, NTG1, NTH1, NUC2, NUP159, NUP188, NUP49, NUP82,
OAC1, OGG1, OLE1, OLE2, OPT2, OPT3, OPY2, ORC1, ORC3, ORC4, ORF298, OSM2, OYE23, PAD1, PAM16, PAPALPHA, PBR1, PDC2, PDE2, PDR16, PDX1, PEA2, PEL1, PEP1, PES1,
PET127, PEX3, PEX7, PFK26, PFY1, PGA11, PGA19, PGA26, PGA30, PGA31, PGA32, PGA45, PGA55, PGA61, PGA63, PHO15, PHO8, PHO84, PHO85, PHO89, PHO91, PHR1, PIF1, PIL1, PLB2,
PLB5, PLD1, POL1, POL2, POL32, POP3, POP4, POX18, PPT2, PRD1, PRM1, PRN1, PRN2, PRN3, PRN4, PRP13, PRP22, PRP5, PRP8, PRS1, PRS5, PRT1, PRY1, PSD1, PSO2,
PSP1, PST1, PSY2, PTH2, PTK2, PTP1, PTP3, PUS4, PUS7, PUT3, PUT4, PWP2, RAC1, RAD1, RAD16, RAD3, RAD50, RAD54, RAM2, RAS2, RAX1, RAX2, RBK1, RBT4, RCA1,
RCL1, RCY1, RDN5, REI1, REX2, REX3, RFC1, RFG1, RGD1, RHD1, RHD3, RHO2, RHR2, RIA1, RIB3, RIC1, RIM1, RIM101, RIM2, RIM20, RIO2, RIT1, RIX7, RKI1, RLI1,
RME1, RMP1, RMS1, RMT2, RNR3, ROB1, RPA135, RPA190, RPA34, RPB11, RPB7, RPC10, RPC11, RPC19, RPC31, RPC40, RPF2, RPG1A, RPL10, RPL13, RPL14, RPL16A, RPL2, RPL27A, RPL29,
RPL3, RPL37B, RPL42, RPL4B, RPL6, RPL7, RPL82, RPM2, RPN1, RPN2, RPN3, RPN4, RPO21, RPO41, RPP1, RPP1A, RPR2, RPS1, RPS12, RPS14B, RPS16A, RPS17B, RPS20, RPS21, RPS21B,
RPS22A, RPS23A, RPS27A, RPS42, RPT1, RRN11, RRN3, RRP15, RRP6, RRP8, RRS1, RSM22, RTG1, RTG3, RTT101, SAM2, SAM35, SAM37, SAM4, SAM50, SAP5, SAP98, SCO1, SCW4, SDA1,
SDH1, SDS24, SEC2, SEC21, SEC24, SEC34, SEC62, SEN1, SEN15, SEN2, SEP7, SER33, SET1, SET3, SET6, SFH5, SFI1, SFL2, SFT2, SGD1, SHY1, SIK1, SIM1, SIN3, SIT1,
SIZ1, SKI2, SKI3, SKN1, SKO1, SKP1, KER1, SMC1, SMF12, SMI1, SMM1, SMP2, SMT3, SNF7, SNM1, SNQ2, SNT1, SOD2, SOD3, SOD4, SOD5, SOF1, SOG2, SPA2, SPB1,
SPB4, SPC19, SPC3, SPE1, SPE2, SPE3, SPO72, SPP1, SPR28, SPT20, SPT6, SRP40, SRT1, SSA2, SSB1, SSC1, SSD1, SSF1, SSH1, SSK1, SST2, STB5, STE11, STE3, STE4,
STE50, STR2, SUA71, SUI2, SUP35, SUV3, SVF1, SWD2, SWI4, SYG1, TAF145, TAZ1, TBF1, TBP1, TCO89, TCP1, TEC1, TEF2, TEL1, TERT, TFA1, THG1, THI20, THI6, TIF,
TIF34, TIF35, TIM21, TIM22, TIM23, TIM44, TIM50, TKL1, TLO4, TOM1, TOM20, TOM40, TOM7, TOM70, TOR1, TPO4, TPS2, TRA1, TRM1, TRM2, TRM9, TRP1, TRP2, TRP3, TRP99,
TRY2, TRY3, TRY5, TSM1, TSR1, TSR2, TUB2, TUF1, TUP1, TUS1, TVP18, UBA2, UBA4, UBC8, UBP1, UBP6, UGA1, UGA2, UGA32, UGA4, ULP1, UME6, UPC2, URA1, URA2,
URA6, URA7, URE2, URK1, USO6, UTP13, UTP15, UTP18, UTP20, UTP21, UTP22, UTP4, UTP5, UTP8, UTP9, VAS1, VCX1, VID27, VPH2, VPS16, VPS17, VPS23, VPS27, VPS34, VPS41,
VPS53, VRG4, VTC3, WAR1, WBP1, WOR3, WRS1, WSC4, YBN5, YBP1, YCF1, YHB5, YHM1, YMC1, YMX6, YPD1, YPT1, YPT52, YPT7, YTM1, YVH1, YWP1, ZCF17, ZCF2, ZCF22,
ZCF23, ZCF24, ZCF25, ZCF3, ZCF30, ZCF9, ZNC1, ZPR1, ZWF1, tL(AAG)2, tP(AGG)1, tP(UGG)5
